# glutathione peroxidase
EC 1.11.1.9
Class: Oxidoreductases > Acting on a peroxide as acceptor > Peroxidases
Systematic name: glutathione:hydrogen-peroxide oxidoreductase
Also called: GSH peroxidase; selenium-glutathione peroxidase; reduced glutathione peroxidase

Reaction:
2 glutathione + H2O2 = glutathione disulfide + 2 H2O

Reactions in KEGG:
Hydrogen peroxide + 2 Glutathione <=> Glutathione disulfide + 2 H2O (R00274)

Substrates:
glutathione; H2O2

Products:
glutathione disulfide; H2O

Pathways:
Glutathione metabolism (map00480)
Metabolic pathways (map01100)

Comment:
A protein containing a selenocysteine residue. Steroid and lipid hydroperoxides, but not the product of reaction of EC 1.13.11.12 lipoxygenase on phospholipids, can act as acceptor, but more slowly than H2O2 (cf. EC 1.11.1.12 phospholipid-hydroperoxide glutathione peroxidase).

Orthologs:
glutathione peroxidase (gpx, btuE, K00432): human GPX6, GPX1, GPX2, GPX3, GPX5, GPX7, GPX8; Arabidopsis GPX8, GPX1, GPX2, GPX3, GPX4, GPX5, GPX6, GPX7; E. coli btuE

History:
EC 1.11.1.9 created 1965, modified 1989

References:
Chaudiere J and Tappel AL. Purification and characterization of selenium-glutathione peroxidase from hamster liver. Arch Biochem Biophys 226:448-57 (1983) PMID:6227287
Grossmann A and Wendel A. Non-reactivity of the selenoenzyme glutathione peroxidase with enzymatically hydroperoxidized phospholipids. Eur J Biochem 135:549-52 (1983) PMID:6413205
Nakamura W et al. Purification and properties of rat liver glutathione peroxidase. Biochim Biophys Acta 358:251-261 (1974)
